MNXR135867: Lysophospholipase L2 (acyltransferase, 2-acyl-glycerophosphoethanolamine, n-C14:0)

Reaction: Phosphatidylglycerol ditetradecanoyl + 2-Acyl-sn-glycero-3-phosphoethanolamine tetradecanoyl = acyl phosphatidylglycerol tetradecanoyl + sn-glycero-3-phosphoethanolamine
Not balanced or not checked.
Compounds:
- Phosphatidylglycerol ditetradecanoyl (MNXM145672; seedM:cpd15536)
- 2-Acyl-sn-glycero-3-phosphoethanolamine tetradecanoyl (MNXM3446; seedM:cpd15337)
- acyl phosphatidylglycerol tetradecanoyl (MNXM7018; seedM:cpd15403)
- sn-glycero-3-phosphoethanolamine (MNXM734941; chebi:143890), C5H14NO6P, charge 0, SMILES [NH3+]CCOP(=O)([O-])OC[C@H](O)CO

The same reaction in each source database:
- ModelSEED rxn08825 (Lysophospholipase L2 (acyltransferase, 2-acyl-glycerophosphoethanolamine, n-C14:0); LPLIPAL2ATE140): 2-Acyl-sn-glycero-3-phosphoethanolamine tetradecanoyl + Phosphatidylglycerol ditetradecanoyl = Glycerophosphoethanolamine + acyl phosphatidylglycerol tetradecanoyl
